MNXR146294: S-ribosylhomocysteine cleavage enzyme

Reaction: (S)-4,5-dihydroxypentane-2,3-dione (MNXM1108056) + L-homocysteine (MNXM123) = S-Ribosyl-L-homocysteine (MNXM731817)
Mass and charge balanced.
Compounds:
- (S)-4,5-dihydroxypentane-2,3-dione (MNXM1108056; chebi:29484), C5H8O4, charge 0, SMILES CC(=O)C(=O)[C@@H](O)CO
- L-homocysteine (MNXM123; chebi:58199), C4H9NO2S, charge 0, SMILES [NH3+][C@@H](CCS)C(=O)[O-]
- S-Ribosyl-L-homocysteine (MNXM731817; biggM:rhcys), C9H17NO6S, charge 0, SMILES [NH3+]C(CCSC1OC(CO)C(O)C1O)C(=O)[O-]
EC numbers: 4.4.1.21 (S-ribosylhomocysteine lyase)

The same reaction in each source database:
- BiGG RHCCE (S-ribosylhomocysteine cleavage enzyme): 4,5-dihydroxy-2,3-pentanedione + L-Homocysteine = S-Ribosyl-L-homocysteine
- VMH RHCCE: S-Ribosyl-L-homocysteine => L-homocysteine + 4,5-dihydroxy-2,3-pentanedione
